Organism: Arabidopsis halleri subsp. gemmifera (Arabis gemmifera)

Sub-pathway: D-glyceraldehyde 3-phosphate and glycerone phosphate from D-glucose
Step 2 of 4: Glucose-6-phosphate isomerase, cytosolic, gene PGIC, UniProt Q9FXM5, EC 5.3.1.9
  alpha-D-glucose 6-phosphate = beta-D-fructose 6-phosphate [RHEA:11816]
  Location: Cytoplasm

Pathway: glycolysis (carbohydrate degradation) in Arabidopsis halleri subsp. gemmifera (Arabis gemmifera).
